IGKV1-5: pathway-derived functional interactions
Reactome functional interaction network. Organism: Homo sapiens.

IGKV1-5 acts on [catalysis, same complex, shared input] VAV2, VAV3.
IGKV1-5 acts on [catalysis] C2, C4A, C4B, GAB2, GRAP2, ITK, LAT, LAT2, LCP2, PRKCQ, RAC1, SHC1, TEC.
IGKV1-5 acts on and is acted on by [activation, catalysis, same complex, shared input] C1QA, C1QB, C1QC.
IGKV1-5 acts on and is acted on by [catalysis, same complex, shared input] BLNK, BTK, CD247, CD3G, CD79A, CD79B, FCGR1A, FCGR2A, FCGR3A, GRB2, IGHD, IGHG1, IGHG2, IGHG3, IGHG4, IGHM, IGHV, IGHV1-2, IGHV1-46, IGHV1-69, IGHV2-5, IGHV2-70, IGHV3-11, IGHV3-13, IGHV3-23, IGHV3-30, IGHV3-33, IGHV3-48, IGHV3-53, IGHV3-7, IGHV3-9, IGHV4-34, IGHV4-39, IGHV4-59, IGHV7-81, IGKC, NCK1, PLCG1, PLCG2, SH3KBP1, SOS1, VAV1.
IGKV1-5 acts on and is acted on by [catalysis, shared input] IGKV1-12, IGKV1-16, IGKV1-17, IGKV1-33, IGKV1-39, IGKV1D-12, IGKV1D-16, IGKV2-29, IGKV2-30, IGKV2D-28, IGKV2D-30, IGKV2D-40, IGKV3-11, IGKV3-15, IGKV3-20, IGKV3D-20, IGKV4-1, IGKV5-2, IGLC1, IGLC2, IGLC3, IGLC6, IGLC7, IGLV, IGLV1-40, IGLV1-44, IGLV1-47, IGLV1-51, IGLV2-11, IGLV2-14, IGLV2-23, IGLV2-8, IGLV3-1, IGLV3-19, IGLV3-21, IGLV3-25, IGLV3-27, IGLV6-57, IGLV7-43, V1-11, V1-13, V1-16, V1-20, V1-3, V1-5, V1-7, V1-9, V2-11, V2-15, V2-17, V2-19, V2-8, V3-2, V3-3, V3-4, V4-1, V4-2, V4-6, V5-1, V5-4, V5-6.
IGKV1-5 inhibits (-) and is acted on by [catalysis, inhibition, same complex] LYN.
IGKV1-5 inhibits (-) and is acted on by [catalysis, inhibition] BLK, FYN.
IGKV1-5 is acted on by [activation] CRP.
IGKV1-5 is acted on by [catalysis, inhibition, same complex, shared input] SYK.
IGKV1-5 is acted on by [catalysis] FGR, HCK, SRC, YES1.
IGKV1-5 is functionally linked, without direction, to [same complex, same reaction, shared input] CD22, PTPN6.
IGKV1-5 is functionally linked, without direction, to [same complex, shared input] CRK, DOCK1, ELMO1, ELMO2, FCAMR, FCER1A, FCER1G, FCGR2B, MS4A2, PIK3CA, PIK3CB, PIK3R1, PIK3R2, SERPING1.
IGKV1-5 is functionally linked, without direction, to [same complex] AMBP, C1R, C1S, IGHA1, IGHA2, IGHE, JCHAIN.
IGKV1-5 is functionally linked, without direction, to [shared input] ACTR2, ACTR3, ARPC1A, ARPC1B, ARPC2, ARPC3, ARPC4, ARPC5, MYH2, MYO1C.